Reaction: Coumarin + CYP2A6 <-> Enzyme-Coumarin complex (SABIO-RK)

Homo sapiens: unspecific monooxygenase (EC 1.14.14.1), CYP2A6 (P11509). Source: Structures of human microsomal cytochrome P450 2A6 complexed with coumarin and methoxsalen (PMID 16086027).
  Coumarin + CYP2A6 => Enzyme-Coumarin complex